tRNA(Ala)
Type: small molecule
Organism: Homo sapiens
Identifier: CHEBI:29170

Targets:
1. tRNA(Ala) (small molecule) up-regulates the quantity of Ala-tRNA(Ala) (small molecule) as its precursor. PMID 32314272